Automatic matches of the figure's words to Caenorhabditis elegans gene names (unchecked): end-3, end-1, elt-7, elt-2

Caption: Proposed current version of the core regulatory pathway driving differentiation of the C. elegans intestine
Paper: Quantitating transcription factor redundancy: The relative roles of the ELT-2 and ELT-7 GATA factors in the C. elegans endoderm. Aidan Dineen, et al. Dev Biol. 2018 Mar 15;435(2):150-161. PMC6476323, F6
Pathway figure: Proposed current version of the core regulatory pathway driving differentiation of the C
